MNXR152055: UDPglucose:gallate beta-D-glucosyltransferase

Reaction: UDP + 1-O-galloyl-beta-D-glucose = UDP-alpha-D-glucose + 3,4,5-trihydroxybenzoate
Mass and charge balanced.
Compounds:
- UDP (MNXM1102128; chebi:58223), C9H11N2O12P2, charge -3, SMILES O=C1C=CN([C@@H]2O[C@H](COP(=O)([O-])OP(=O)([O-])[O-])[C@@H](O)[C@H]2O)C(=O)N1
- 1-O-galloyl-beta-D-glucose (MNXM726679; chebi:15834), C13H16O10, charge 0, SMILES O=C(O[C@@H]1O[C@H](CO)[C@@H](O)[C@H](O)[C@H]1O)C1=CC(O)=C(O)C(O)=C1
- UDP-alpha-D-glucose (MNXM1364019; chebi:58885), C15H22N2O17P2, charge -2, SMILES O=C1C=CN([C@@H]2O[C@H](COP(=O)([O-])OP(=O)([O-])O[C@H]3O[C@H](CO)[C@@H](O)[C@H](O)[C@H]3O)[C@@H](O)[C@H]2O)C(=O)N1
- 3,4,5-trihydroxybenzoate (MNXM670; chebi:16918), C7H5O5, charge -1, SMILES O=C([O-])C1=CC(O)=C(O)C(O)=C1
EC numbers: 2.4.1.136 (gallate 1-beta-glucosyltransferase)

The same reaction in each source database:
- KEGG R03297 (UDPglucose:gallate beta-D-glucosyltransferase): UDP-glucose + Gallate <=> UDP + 1-O-Galloyl-beta-D-glucose
- MetaCyc GALLATE-1-BETA-GLUCOSYLTRANSFERASE-RXN: UDP-alpha-D-glucose + gallate => 1-O-galloyl-beta-D-glucose + UDP
- Rhea 15249: 3,4,5-trihydroxybenzoate + UDP-alpha-D-glucose = 1-O-galloyl-beta-D-glucose + UDP
- ModelSEED rxn02361 (UDPglucose:gallate beta-D-glucosyltransferase; R03297; UDP-glucose-vanillate 1-glucosyltransferase; UDP-glucose:gallate beta-D-glucosyltransferase; UDPglucose:gallate glucosyltransferase; UDPglucose:vanillate 1-O-glucosyltransferase; gallate 1-beta-glucosyltransferase): UDP-glucose + H+ + Gallate = UDP + beta-Glucogallin
- ModelSEED rxn19756 (UDPglucose:vanillate 1-O-glucosyltransferase; GALLATE-1-BETA-GLUCOSYLTRANSFERASE-RXN.c; UDP-glucose-vanillate 1-glucosyltransferase; UDP-glucose:gallate beta-D-glucosyltransferase; UDPglucose:gallate glucosyltransferase; gallate 1-beta-glucosyltransferase): H+ + Gallate + UDP-GLUCOSE = UDP + beta-Glucogallin
